Transcription factor: dysf (dysfusion)
Species: Drosophila melanogaster
Database: DroID transcription factor to gene interactions

Targets from REDfly-18-JAN-11 (1):
CG13196
